MNXR204513: reaction in the MetaNetX namespace

Reaction: 3 PMF [side 1] + menaquinone-7 [side 2] + 2 Ferrocytochrome C [side 2] = 3 PMF [side 2] + 2 Ferricytochrome c [side 2] + Menaquinol [side 2]
Not balanced or not checked. Transport between compartments.
Compounds:
- PMF (MNXM01; mnx:PMF), H, charge 1, SMILES [H+]
- menaquinone-7 (MNXM12236; chebi:44245), C46H64O2, charge 0, SMILES CC(C)=CCC/C(C)=C/CC/C(C)=C/CC/C(C)=C/CC/C(C)=C/CC/C(C)=C/CC/C(C)=C/CC1=C(C)C(=O)C2=CC=CC=C2C1=O
- Ferrocytochrome C (MNXM1582439; vmhM:focytC), C42H52FeN8O6S2, charge 0, SMILES CN=C(O)C(N)CSC(C)C1=C(C)/C2=C/C3=C(C(C)SCC(N)C(=O)[N-]C)C(C)=C(/C=C4NC(=C\C5=N/C(=C\C1=N2)C(C)=C5CCC(=O)O)/C(CCC(=O)[O-])=C\4C)N3.[Fe+2]
- Ferricytochrome c (MNXM1582433; vmhM:ficytC), C42H52FeN8O6S2, charge 1, SMILES CN=C(O)C(N)CSC(C)C1=C(C)/C2=C/C3=C(C(C)SCC(N)C(=O)[N-]C)C(C)=C(/C=C4NC(=C\C5=N/C(=C\C1=N2)C(C)=C5CCC(=O)O)/C(CCC(=O)[O-])=C\4C)N3.[Fe+3]
- Menaquinol (MNXM736186; sabiorkM:8175), C21H26O2, charge 0, SMILES CC(C)=CCC/C(C)=C/CC1=C(O)C2=CC=CC=C2C(O)=C1C

The same reaction in each source database:
- VMH CYOR3: h [cytosol] + Menaquinol 7 [cytosol] + 2 Ferricytochrome c [cytosol] => 3 h [extracellular] + Menaquinone 7 [cytosol] + 2 Ferrocytochrome C [cytosol]
- VMH CYOR3pp: h [cytosol] + Menaquinol 7 [cytosol] + 2 Ferricytochrome c [cytosol] => 3 h [periplasm] + Menaquinone 7 [cytosol] + 2 Ferrocytochrome C [cytosol]
